Relations of Homo sapiens MIR190A in Comparative Toxicogenomics Database, through Pathway Commons
Gene-to-gene relations here were derived automatically, often by joining two papers through a shared chemical. They need not mean that one gene acts on the other.

MIR190A controls expression of PHLPP1 [PMID 21750348]; TP53INP1 [PMID 21750348].
MIR190A has its expression controlled by ARRB1 [PMID 24334028]; GRK5 [PMID 24334028]; GRK6 [PMID 24334028]; TP73 [PMID 21245298].
MIR190A is affected by 2,3,7,8-tetrachlorodibenzodioxine [PMID 30096437]; Radon [PMID 23294299]; arsenic trichloride [PMID 21750348]; benzo[a]pyrene [PMID 27901495]; carvedilol [PMID 24334028]; chenodeoxycholic acid [PMID 27174168]; colforsin daropate hydrochloride [PMID 24334028]; hydrogen peroxide [PMID 26339600]; metoprolol [PMID 24334028]; sirolimus; sodium arsenite [PMID 28972549].
MIR190A is in a complex with PHLPP1; TP53INP1.